Relations of Homo sapiens GLT6D1 in Comparative Toxicogenomics Database, through Pathway Commons

GLT6D1 is affected by Arsenic Trioxide [PMID 21461292]; Resveratrol [PMID 23557933]; benzo[a]pyrene [PMID 27901495].